iJB785: Cofactor biosynthesis: Folate biosynthesis
Organism: Synechococcus elongatus PCC 7942
18 reactions and 15 genes.

1. GTP cyclohydrolase I, EC 3.5.4.16
   GTP + H2O → 2-Amino-4-hydroxy-6-(erythro-1,2,3-trihydroxypropyl)dihydropteridine triphosphate + Formate + H+  (cytosol)
   Genes: SYNPCC7942_RS08155
   Rhea 17476, 17473; KEGG R00424; MetaNetX MNXR100453

2. Dihydroneopterin triphosphate pyrophosphatase, EC 3.6.1.67
   2-Amino-4-hydroxy-6-(erythro-1,2,3-trihydroxypropyl)dihydropteridine triphosphate + H2O → Dihydroneopterin monophosphate + H+ + Diphosphate  (cytosol)
   Rhea 25302, 25305; KEGG R04638; MetaNetX MNXR97680

3. Dihydroneopterin monophosphate dephosphorylase, EC 3.6.1.-
   Dihydroneopterin monophosphate + H2O → Dihydroneopterin + Phosphate  (cytosol)
   Rhea 25308, 25309; KEGG R04621; MetaNetX MNXR126238

4. Dihydroneopterin aldolase
   Dihydroneopterin → 2 Amino 4 hydroxy 6 hydroxymethyl 7 8 dihydropteridine + Glycolaldehyde  (cytosol)
   Genes: SYNPCC7942_RS00200
   MetaNetX MNXR138235

5. 2-amino-4-hydroxy-6-hydroxymethyldihydropteridine diphosphokinase
   2 Amino 4 hydroxy 6 hydroxymethyl 7 8 dihydropteridine + ATP ⇌ 2 Amino 4 hydroxy 6 hydroxymethyl 7 8 dihydropteridine diphosphate + AMP + H+  (cytosol)
   Genes: SYNPCC7942_RS11545
   MetaNetX MNXR138523

6. Dihydropteroate synthase, EC 2.5.1.15
   2 Amino 4 hydroxy 6 hydroxymethyl 7 8 dihydropteridine diphosphate + 4-Aminobenzoate → Dihydropteroate + Diphosphate  (cytosol)
   Genes: SYNPCC7942_RS11705
   MetaNetX MNXR143108

7. Dihydrofolate synthase, EC 6.3.2.12, 6.3.2.17
   ATP + Dihydropteroate + L-Glutamate → ADP + 7,8-Dihydrofolate + H+ + Phosphate  (cytosol)
   Genes: SYNPCC7942_RS04855
   Rhea 23585, 23587; KEGG R02237; MetaNetX MNXR140043

8. Dihydrofolate reductase, EC 1.5.1.3
   7,8-Dihydrofolate + H+ + NADPH → NADP+ + 5,6,7,8-Tetrahydrofolate  (cytosol)
   Genes: SYNPCC7942_RS06075
   Rhea 15010, 15009; KEGG R00939; MetaNetX MNXR97401

9. Glycolaldehyde dehydrogenase (NADPH utilizing)
   Glycolaldehyde + H2O + NADP+ → Glycolate + 2 H+ + NADPH  (cytosol)
   Genes: SYNPCC7942_RS02490

10. 6-pyruvoyltetrahydropterin synthase, EC 4.2.3.12
   2-Amino-4-hydroxy-6-(erythro-1,2,3-trihydroxypropyl)dihydropteridine triphosphate → 6-Pyruvoyl-5,6,7,8-tetrahydropterin + Inorganic triphosphate  (cytosol)
   Genes: SYNPCC7942_RS06065
   Rhea 22050, 22051; KEGG R04286; MetaNetX MNXR141260

11. Sepiapterin reductase, EC 1.1.1.153
   6-Pyruvoyl-5,6,7,8-tetrahydropterin + 2 H+ + 2 NADPH → 2 NADP+ + Tetrahydrobiopterin  (cytosol)
   Genes: SYNPCC7942_RS09235
   Rhea 32629, 24741; KEGG R08208; MetaNetX MNXR138834

12. UDP-glucose:tetrahydrobiopterin glucosyltransferase
   Tetrahydrobiopterin + UDPglucose → 1-O-(L-erythro-biopterin-2-yl)-a-glucose + H+ + UDP  (cytosol)
   Genes: SYNPCC7942_RS09735

13. Methylenetetrahydrofolate dehydrogenase (NADP), EC 1.5.1.5
   5,10-Methylenetetrahydrofolate + NADP+ ⇌ 5,10-Methenyltetrahydrofolate + NADPH  (cytosol)
   Genes: SYNPCC7942_RS04030
   Rhea 22814, 22813; KEGG R01220; MetaNetX MNXR101749

14. Methenyltetrahydrofolate cyclohydrolase, EC 3.5.4.9, 1.5.1.15
   H2O + 5,10-Methenyltetrahydrofolate ⇌ 10-Formyltetrahydrofolate + H+  (cytosol)
   Genes: SYNPCC7942_RS04030
   Rhea 23701, 23700; KEGG R01655; MetaNetX MNXR101748

15. Formyltetrahydrofolate deformylase, EC 3.5.1.10
   10-Formyltetrahydrofolate + H2O → Formate + H+ + 5,6,7,8-Tetrahydrofolate  (cytosol)
   Genes: SYNPCC7942_RS05175
   Rhea 19833, 19835; KEGG R00944; MetaNetX MNXR99669

16. 5, 10 methylenetetrahydrofolate reductase NADPH, EC 1.5.1.20
   H+ + 5,10-Methylenetetrahydrofolate + NADPH → 5-Methyltetrahydrofolate + NADP+  (cytosol)
   Genes: SYNPCC7942_RS06695
   Rhea 19817, 19818; KEGG R01224; MetaNetX MNXR101752

17. 4-amino-4-deoxychorismate synthase, EC 2.6.1.85
   Chorismate + L-Glutamine → 4-amino-4-deoxychorismate + L-Glutamate  (cytosol)
   Genes: SYNPCC7942_RS06820
   Rhea 11672, 11675; KEGG R01716; MetaNetX MNXR95440

18. 4-aminobenzoate synthase, EC 4.1.3.38
   4-amino-4-deoxychorismate → 4-Aminobenzoate + H+ + Pyruvate  (cytosol)
   Genes: SYNPCC7942_RS06825
   Rhea 16201, 16203; KEGG R05553; MetaNetX MNXR95436

Genes: SYNPCC7942_RS02490, SYNPCC7942_RS08155, SYNPCC7942_RS04030, SYNPCC7942_RS06825, SYNPCC7942_RS11705, SYNPCC7942_RS05175, SYNPCC7942_RS04855, SYNPCC7942_RS11545, SYNPCC7942_RS06695, SYNPCC7942_RS00200, SYNPCC7942_RS06075, SYNPCC7942_RS06820, SYNPCC7942_RS06065, SYNPCC7942_RS09235, SYNPCC7942_RS09735